EC 2.5.1.61: hydroxymethylbilane synthase (BRENDA) (part 3 of 3)
Reaction: 4 porphobilinogen + H2O = Hydroxymethylbilane + 4 NH3

Ulbrichova, D.; Hrdinka, M.; Saudek, V.; Martasek, P. Acute intermittent porphyria--impact of mutations found in the hydroxymethylbilane synthase gene on biochemical and enzymatic protein properties (2009), FEBS J., 276, 2106-2115.
Organisms: Homo sapiens
Protein: HMBS (P08397)
Natural substrates and products: 4 porphobilinogen + H2O -> hydroxymethylbilane + 4 NH3
KM: 0.00342 mM for porphobilinogen (mutant Q204K, Vmax is reduced 3fold to 0.66 nmol/min compared to the wild type, 50 mM Tris-HCl, pH 8.2); 0.00445 mM for porphobilinogen (wild type, Vmax = 2.14 nmol/min, 50 mM Tris-HCl, pH 8.2)
Function: malfunction (mutations cause acute intermittent porphyria); metabolism (third enzyme in heme biosynthesis)
Source tissue: leukocyte (peripheral blood)
Variants: A226P (c.675delA, exon 12, 0.05% wild type activity, small deletion leads to stop codon after 28 completely different amino acids compared to wild type, 50 mM Tris-HCl, pH 8.2, 0.1% bovine serum albumin, 0.1% Triton, pH 8.2, 37°C, 1 h in the dark); E250D (c.750A>T, exon 12, missense mutation, 0.5% wild type activity, 50 mM Tris-HCl, pH 8.2, 0.1% bovine serum albumin, 0.1% Triton, pH 8.2, 37°C, 1 h in the dark); previously known mutations that are identified by molecular analysis of the hydroxymethylbilane synthase gene are c.76C>T (R26Cys), c.77G>A (R26H), c.518G>A (R173Q), c.771 + 1G>T (causing donor splice site defect, deletion of exon 12), novel mutations are c.610C>A (Q204K), c.675delA (A226P with stop codon 28), c.750A>T (E250D), one patient shows double mutation of R173Q and Q204K; Q204K (c.610C>A, exon 10, missense mutation, 46% wild type activity, 50 mM Tris-HCl, pH 8.2, 0.1% bovine serum albumin, 0.1% Triton, pH 8.2, 37°C, 1 h in the dark); R173Q (c.518G>A, exon 10, missense mutation, 0.15% wild type activity, 50 mM Tris-HCl, pH 8.2, 0.1% bovine serum albumin, 0.1% Triton, pH 8.2, 37°C, 1 h in the dark); R173Q/Q204K (R173Q is more severe with a resulting enzyme activity of nearly zero, the Q204K increases the negative effect, particularly on the protein stability, 50 mM Tris-HCl, pH 8.2, 0.1% bovine serum albumin, 0.1% Triton, pH 8.2, 37°C, 1 h in the dark); R26C (c.76C>T, exon 3, 0.3% wild type activity, 50 mM Tris-HCl, pH 8.2, 0.1% bovine serum albumin, 0.1% Triton, pH 8.2, 37°C, 1 h in the dark); R26H (c.77G>A, exon 3, 0.2% wild type activity, 50 mM Tris-HCl, pH 8.2, 0.1% bovine serum albumin, 0.1% Triton, pH 8.2, 37°C, 1 h in the dark)
Molecular weight: 42000 Da (wild type and mutant recombinant enzymes except truncated enzyme p.Ala226ProfsX28); 53000 Da (GST-tagged recombinant p.Ala226ProfsX28, removing the GST tag produces a strongly degraded enzyme); 68000 Da (glutathione S-transferase (GST)-tagged wild type and recombinant enzymes except p.Ala226ProfsX28)
pH optimum: 8.2 (wild type and mutant Q204K, measured between pH 7 and 9)
Thermal stability: 65 °C (at pH 8.2, wild type with 30% activity loss after 240 min, mutant Q204K with a half-life of 100 min has about one third of the stability of the wild type)
Cloning: expression in Escherichia coli BL21(DE3) with pGEX-4T-1 expression vector
Purification: cell harvesting by centrifugation, washed, resuspended in NaCl-phosphate buffer containing of 140 mN NaCl, 2.7 mM KCl, 10 mM Na2HPO4, 1.8 mM KH2PO4, pH 7.3 with protease inhibitor cocktail, and 0.5% Triton X-100, lysis by shaking with lysozyme on ice, sonication, centrifugation, supernatant loaded onto glutathione sepharose 4B column, washed with 20 mM Tris-HCl, 100 mM NaCl, 1 mM EDTA, 0.5% Nonidet P-40+, pH 8.2, proteins eluted in 50 mM Tris-HCl, pH 8.3 buffer with 20 mM glutathione, thrombin digestion with thrombin at 20 U/mg protein at 20°C overnight, addition of glycerol to a concentration of 20%
Application: diagnostics (molecular analysis of the hydroxymethylbilane synthase confirms risk for acute intermittent porphyria)
Names used: HMBS; hydroxymethylbilane synthase; porphobilinogen deaminase; uroporphyrinogen I synthase

Unzu, C.; Sampedro, A.; Mauleon, I.; Vanrell, L.; Dubrot, J.; de Salamanca, R.E.; Gonzalez-Aseguinolaza, G.; Melero, I.; Prieto, J.; Fontanellas, A. Porphobilinogen deaminase over-expression in hepatocytes, but not in erythrocytes, prevents accumulation of toxic porphyrin precursors in a mouse model of acute intermittent porphyria (2010), J. Hepatol., 52, 417-424.
Organisms: Homo sapiens, Mus musculus
Protein: HMBS (P08397) (lethally irradiated acute intermittent porphyria type C57BL/6-CD45.2 mice are treated with plasmids containing human enzyme genes, that are expressed in hepatocytes) [Homo sapiens]; Hmbs (P22907) (wild type, lethally irradiated acute intermittent porphyria mice, porphyria mice injected with bone marrow cells from wild type C57BL/6-CD45.1 mice or from acute intermittent porphyria mice) [Mus musculus]
Natural substrates and products: 4 porphobilinogen + H2O -> hydroxymethylbilane + 4 NH3 [Homo sapiens, Mus musculus]
Specific activity: erythrocyte enzyme activity in acute intermittent porphyria mice (7.3 pM uroporphyrin/mg hemoglobin) does not improve with bone marrow graft from porphyria mice (5.2 pM uroporphyrin/mg hemoglobin), increases to 12.4 pM uroporphyrin/mg hemoglobin in mice grafted with bone marrow from wild type, wild type has an activity of 16.9 pM uroporphyrin/mg hemoglobin, erythrocyte enzyme deficiency is not associated with acute porphyria, 37°C, phosphate buffered saline [Mus musculus]; hepatic enzyme activity in untreated acute intermittent porphyria mice (2.2 pM uroporphyrin/mg hemoglobin) does not increase with control plasmid (2.1 pM uroporphyrin/mg hemoglobin) but increases upon treatment with a therapeutic plasmid containing the human wild type enzyme (4.7 pM uroporphyrin/mg hemoglobin), the wild type shows 10 pM uroporphyrin/mg hemoglobin activity, hepatic enzyme deficiency is associated with acute porphyria, 37°C, phosphate buffered saline [Homo sapiens]
Function: malfunction (enzyme deficiency results in overproduction of porphyrin precursors in acute intermittent porphyria) [Homo sapiens, Mus musculus]
Expression: up-regulated (transfer of therapeutic plasmid with human enzyme into hepatocytes) [Homo sapiens]
Source tissue: erythrocyte [Homo sapiens, Mus musculus]; hepatocyte [Homo sapiens, Mus musculus]
Variants: disruption in one allele and partial disruption of other allele lead to 25-30% activity compared to wild type [Homo sapiens, Mus musculus]
Cloning: pTRE-EalAAT-hPBGD-WPRE plasmid from pTRE2 vector expressed in mice hepatocytes [Homo sapiens]
Purification: blood samples are washed in phosphate buffered saline, liver rinsed in phosphate buffered saline [Homo sapiens]
Application: medicine (enzyme over-expression in hepatocytes reduces precursor accumulation, liver-directed gene therapy might offer an alternative to liver transplantation) [Homo sapiens, Mus musculus]
Names used: hepatic porphobilinogen deaminase [Homo sapiens, Mus musculus]; human non-erythropoietic PBGD isoform [Homo sapiens]; PBGD [Homo sapiens, Mus musculus]

Huang, M.; Slewinski, T.L.; Baker, R.F.; Janick-Buckner, D.; Buckner, B.; Johal, G.S.; Braun, D.M. Camouflage patterning in maize leaves results from a defect in porphobilinogen deaminase (2009), Mol. Plant, 2, 773-789.
Organisms: Zea mays
Protein: maize
Natural substrates and products: 4 porphobilinogen + H2O -> hydroxymethylbilane + 4 NH3
Specific activity: cf1 mutant tissue shows 30% reduced activity (about 0.7 units/mg) compared to wild type (about 2.5 units/mg) in green and yellow leaf tissue, consistent with reduced enzyme abundance, 13fold substrate accumulation
Function: malfunction (camouflage1 (cf1) mutant develops nonclonal, yellow-green sectors in leaves based on bundle sheath cell-specific death, yellow mutant regions show reduced levels of chlorophyll a + b, and total carotenoids, reduced photosynthesis and stomatal conductance compared to wild type and green regions of the mutant, constant light suppresses the cf1 sector formation, sectors only form during a limited time of leaf development, underlying is a decreased enzyme activity and increased levels of the substrate in green and yellow regions, yellow regions show an additional reduction in catalase activity); physiological function (early step in chlorophyll and heme biosynthesis)
Expression: down-regulated (cf1 mutation show strongly decreased expression compared to wild type)
Localisation: chloroplast (fusion enzyme with yellow fluorescent protein (YFP), transformed in Vicia faba leaves for localization analysis)
Source tissue: fruit (in developing ears); leaf (mature and etiolated leaves); root (seedling roots); tassel (in developing tassels)
Variants: 4 insertion allels (m1-m4) of camouflage1 (cf1) mutant, mutant develops nonclonal, yellow-green sectors in leaves based on bundle sheath cell-specific death, yellow mutant regions show reduced levels of chlorophyll a + b, and total carotenoids, reduced photosynthesis and stomatal conductance compared to wild type and green regions of the mutant, constant light suppresses the cf1 sector formation, sectors only form during a limited time of leaf development, underlying is a decreased enzyme activity and increased levels of the substrate in green and yellow regions, yellow regions show an additional reduction in catalase activity
Cloning: Lambda ZAP Express system
Purification: leaves of 8 week old field grown plants are ground in liquid nitrogen and extracted with 25 mM NaP buffer, pH 8.0, containing 1 mM EDTA, 5 mM DTT, and 0.5 mM phenylmethanesulfonylfluoride, centrifuged, supernatant taken for enzyme assay
Names used: PBGD; porphobilinogen deaminase

Zhou, S.; Narukami, T.; Nameki, M.; Ozawa, T.; Kamimura, Y.; Hoshino, T.; Takaya, N. Heme-biosynthetic porphobilinogen deaminase protects Aspergillus nidulans from nitrosative stress (2012), Appl. Environ. Microbiol., 78, 103-109.
Organisms: Aspergillus nidulans
Protein: ANIA_00121 (C8VQK3) (putative)
Function: physiological function (overproduction of enzyme in Emericella nidulans promotes reactive nitrogen species tolerance, whereas repression causes growth that is hypersensitive to reactive nitrogen species. Hydroxymethylbilane synthase modulates the reduction of environmental NO and nitrite levels by flavohemoglobin and nitrite reductase)
Expression: up-regulated (transcritpion is upregulated by reactive nitrogen species)
Localisation: cytoplasm
Names used: AN0121.3; HemC; PGB-D

Roberts, A.; Gill, R.; Hussey, R.J.; Mikolajek, H.; Erskine, P.T.; Cooper, J.B.; Wood, S.P.; Chrystal, E.J.; Shoolingin-Jordan, P.M. Insights into the mechanism of pyrrole polymerization catalysed by porphobilinogen deaminase: high-resolution X-ray studies of the Arabidopsis thaliana enzyme (2013), Acta Crystallogr. Sect. D, 69, 471-485.
Organisms: Arabidopsis thaliana
Protein: HEMC (Q43316) (gene hemC)
Reaction and mechanism: 4 porphobilinogen + H2O = hydroxymethylbilane + 4 NH3 (four molecules of the pyrrole porphobilinogen are condensed to form the linear tetrapyrrole preuroporphyrinogen (hydroxymethylbilane). Hydrolysis of the linkage between the first substrate moiety and the cofactor releases the tetrapyrrole product preuroporphyrinogen)
Natural substrates and products: 4 porphobilinogen + H2O -> hydroxymethylbilane + 4 NH3
Cofactors: dipyrromethane (the active site possesses the unusual dipyrromethane cofactor which is extended during the reaction by the sequential addition of the four substrate molecules. The cofactor is linked covalently to the enzyme through a thioether bridge to the invariant Cys254, binding structure, overview. Hydrolysis of the linkage between the first substrate moiety and the cofactor releases the tetrapyrrole product preuroporphyrinogen. The dipyrromethane cofactor of enzyme PBGD is light-sensitive)
Function: metabolism (the enzyme hydroxymethylbilane synthase catalyses a key early step of the heme and chlorophyll biosynthesis pathways in which four molecules of the monopyrrole porphobilinogen are condensed to form a linear tetrapyrrole)
Localisation: chloroplast (in the chloroplast, the precursor is processed by the removal of an N-terminal transit peptide which is around 60 residues in length)
Source tissue: leaf
Subunits: three-dimensional structure analysis, molecular modelling, overview
Crystal structure: purified recombinant enzyme with bound cofactor, crystallization in the dark due to light-sensitivity of the cofactor, hanging drop method, mixing of 5 mg/ml protein in 20 mM Tris-HCl, pH 8.0, and 5 mM DTT, with reservoir solution containing 25% w/v PEG 4000, 100 mM sodium citrate, pH 5.6, and 200 mM ammonium sulfate, X-ray diffraction structure determination and analysis at 1.45 A resolution, molecular modelling
Cloning: gene hemC, a single gene for PBGD in chromosome 5, recombinant expression of a codon-optimized PBGD gene in Escherichia coli
Purification: recombinant enzyme from Escherichia coli by ion exchange chromatography and gel filtration
Names used: PBGD; porphobilinogen deaminase

Azim, N.; Deery, E.; Warren, M.J.; Wolfenden, B.A.; Erskine, P.; Cooper, J.B.; Coker, A.; Wood, S.P.; Akhtar, M. Structural evidence for the partially oxidized dipyrromethene and dipyrromethanone forms of the cofactor of porphobilinogen deaminase: structures of the Bacillus megaterium enzyme at near-atomic resolution (2014), Acta Crystallogr. Sect. D, 70, 744-751.
Organisms: Priestia megaterium, Priestia megaterium ATCC 12872
Protein: hemC (D5DT75) (gene hemC) [Priestia megaterium, Priestia megaterium ATCC 12872]
Natural substrates and products: 4 porphobilinogen + H2O -> hydroxymethylbilane + 4 NH3 [Priestia megaterium, Priestia megaterium ATCC 12872]
Cofactors: dipyrromethane (the enzyme possesses a dipyrromethane cofactor, which is covalently linked by a thioether bridge to the invariant cysteine residue, Cys241. The cofactor extends during the reaction by the sequential addition of the four substrate molecules, which are released as a linear tetrapyrrole product. Structure determination of the oxidized form of the dipyrromethane cofactor covalently attached to Cys241, overview. Analysis of oxidation states of the dipyrromethane cofactor and a proposed mechanism for oxidation of the dipyrromethane to dipyrromethene and subsequently dipyrromethanone) [Priestia megaterium]
Function: evolution (all enzymes in the family adopt a three-domain fold in which domains 1 and 2 resemble the fold of type II periplasmic binding proteins and the third domain, to which the cofactor is covalently attached, adopts a distinct alpha/beta topology) [Priestia megaterium]; metabolism (the enzyme hydroxymethylbilane synthase catalyses a key early step of tetrapyrrole biosynthesis pathways in which four molecules of the monopyrrole porphobilinogen are condensed to form a linear tetrapyrrole) [Priestia megaterium]
Subunits: enzyme tertiary structure,overview [Priestia megaterium]
Crystal structure: purified recombinant detagged enzyme, mixing of 2.5 mg/ml protein with 0.1 M sodium cacodylate, pH 6.5-6.8, 0.2 M magnesium acetate, and 25-30%PEG 8000, X-ray diffraction structure determination and analysis at 1.46-1.60 A resolution [Priestia megaterium]
Cloning: gene hemC, recombinant expression of His-tagged enzyme in Escherichia coli [Priestia megaterium]
Purification: recombinant His-tagged enzyme from Escherichia coli, removal of the His-tag [Priestia megaterium]
Names used: PBGD [Priestia megaterium]; porphobilinogen deaminase [Priestia megaterium]

Azim, N.; Deery, E.; Warren, M.J.; Erskine, P.; Cooper, J.B.; Wood, S.P.; Akhtar, M. Crystallization and preliminary X-ray characterization of the tetrapyrrole-biosynthetic enzyme porphobilinogen deaminase from Bacillus megaterium (2013), Acta Crystallogr. Sect. F, 69, 906-908.
Organisms: Priestia megaterium, Priestia megaterium ATCC 12872
Protein: hemC (D5DT75) (gene hemC) [Priestia megaterium, Priestia megaterium ATCC 12872]
Natural substrates and products: 4 porphobilinogen + H2O -> hydroxymethylbilane + 4 NH3 [Priestia megaterium, Priestia megaterium ATCC 12872]
Cofactors: dipyrromethane [Priestia megaterium]
Function: metabolism (the enzyme hydroxymethylbilane synthase catalyses a key early step of tetrapyrrole biosynthesis pathways in which four molecules of the monopyrrole porphobilinogen are condensed to form a linear tetrapyrrole) [Priestia megaterium]
Crystal structure: purified recombinant detagged enzyme, mixing of 2.5 mg/ml protein with 0.1 M sodium cacodylate, pH 6.5-6.8, 0.2 M magnesium acetate, and 25-30%PEG 8000, room temperature, removal of the His tag is necessary to obtain enzyme crystals, X-ray diffraction structure determination and analysis at 1.46-1.60 A resolution [Priestia megaterium]
Cloning: gene hemC, recombinant expression of His-tagged enzyme in Escherichia coli strain Rosetta (DE3) [Priestia megaterium]
Purification: recombinant His-tagged enzyme from Escherichia coli strain Rosetta (DE3) by nickel affinity chromatography, removal of the His-tag by thrombin and tag elimination by another step of nickel affinity chromatography [Priestia megaterium]
Names used: PBGD [Priestia megaterium]; porphobilinogen deaminase [Priestia megaterium]

Bustad, H.; Vorland, M.; Roenneseth, E.; Sandberg, S.; Martinez, A.; Toska, K. Conformational stability and activity analysis of two hydroxymethylbilane synthase mutants, K132N and V215E, with different phenotypic association with acute intermittent porphyria (2013), Biosci. Rep., 33, 617-626.
Organisms: Homo sapiens
Protein: HMBS (P08397)
Natural substrates and products: 4 porphobilinogen + H2O -> hydroxymethylbilane + 4 NH3; the enzyme is also active in uroporphyrinogen formation from porphobilinogen, cf. EC 4.2.1.75
Substrates and products: enzyme-intermediates with increasing number of porphobilinogen molecules are formed during the catalysis of enzyme HMBS
Cofactors: dipyrromethane
KM: Michaelis-Menten kinetics for uroporphyrinogen formation; 0.039 mM for porphobilinogen (recombinant mutant V215E, pH 8.2, 37°C); 0.041 mM for porphobilinogen (recombinant mutant K132N, pH 8.2, 37°C); 0.048 mM for porphobilinogen (recombinant wild-type enzyme, pH 8.2, 37°C); 1.579 mM for porphobilinogen (recombinant mutant R167W, pH 8.2, 37°C)
Specific activity: activity determinatin by uroporphyrinogen formation measurement
Function: malfunction (autosomal dominantly inherited disease acute intermittent porphyria, AIP, is caused by mutations in hydroxymethylbilane synthase, phenotypes, overview); metabolism (hydroxymethylbilane synthase is the third enzyme in the heme biosynthesis pathway)
Variants: K132N (site-directed mutagenesis, the mutant shows no conformational or kinetic defect, no loss in relative activity (97% of wild-type activity) at standard conditions nor change in Vmax and Km. The mutation is not associated to acute intermittent porphyria, AIP); R116W (site-directed mutagenesis, the mutant shows 0.5% of wild-type activity and defects in conformational stability. The mutation is associated to acute intermittent porphyria, AIP); R167W (site-directed mutagenesis, the mutant shows 4.2% of wild-type activity and defects in enzyme kinetics associated with a very high Km and decreased Vmax. The mutation is associated to acute intermittent porphyria, AIP); R173W (site-directed mutagenesis, the mutant shows 0.6% of wild-type activity and defects in conformational stability and in enzyme kinetics. The mutation is associated to acute intermittent porphyria, AIP); V215E (site-directed mutagenesis, the mutant shows 30% of wild-type activity and lower conformational stability and probably a perturbed elongation process, also 70% loss in both activity and Vmax. The mutation is associated to acute intermittent porphyria, AIP)
Subunits: x * 44000, about, recombinant detagged wild-type and mutant enzymes, SDS-PAGE
Molecular weight: 44000 Da
pH optimum: 8.2 (assay at)
Temperature optimum: 37 °C (assay at)
Thermal stability: the thermostability of the enzyme increases when the dipyrromethane cofactor binds to the apoenzyme and the holoenzyme is formed. A decrease in thermal stability is measured concomitant to elongation of the pyrrole chain, indicating a loosening of the structure prior to product release
Stability: DTT stabilizes
Cloning: recombinant expression of GST-tagged wild-type and mutant enzymes in Escherichia coli strain BL21(DE3) pLysS
Purification: recombinant GST-tagged wild-type and mutant enzymes from Escherichia coli strain BL21(DE3) pLysS by glutathione affinity chromatgraphy, tag cleavage by thrombin, and ultrafiltration
Names used: HMBS; PBG deaminase; porphobilinogen deaminase

Bung, N.; Pradhan, M.; Srinivasan, H.; Bulusu, G. Structural insights into E. coli porphobilinogen deaminase during synthesis and exit of 1-hydroxymethylbilane (2014), PLoS Comput. Biol., 10, e1003484.
Organisms: Escherichia coli
Protein: hemC (P06983) (gene hemC)
Reaction and mechanism: 4 porphobilinogen + H2O = hydroxymethylbilane + 4 NH3 (reaction mechanism with active site residues R11, D84 and R176 that appear to be involved in controlling crucial steps during tetrapyrrole, detailed interaction analysis, overview. The compactness of the overall protein decreases progressively with addition of each pyrrole ring. domains move apart while the cofactor turn region moves towards the second domain, thus creating space for the pyrrole rings added at each stage. Residues of the flexible active site loop play a significant role in its modulation. During this movement, loop residue D50 interacts with R149 and K55 interacts with Q243, E305 and V306 with an occupancy of 41% along the trajectory. Upon removal of hydroxymethylbilane, the structure of the enzyme gradually relaxes to resemble its initial stage structure, indicating its readiness to resume a new catalytic cycle)
Natural substrates and products: 4 porphobilinogen + H2O -> hydroxymethylbilane + 4 NH3
Cofactors: dipyrromethane
Function: metabolism (porphobilinogen deaminase, an enzyme in the heme biosynthetic pathway, catalyzes the formation of a linear tetrapyrrole product, 1-hydroxymethylbilane, from four units of porphobilinogen); molecular dynamics simulations for determmination of the exit mechanism of hydroxymethylbilane from the enzyme at the end of the catalytic cycle; physiological function (porphobilinogen deaminase catalyzes the formation of 1-hydroxymethylbilane, a crucial intermediate in tetrapyrrole biosynthesis, through a step-wise polymerization of four molecules of porphobilinogen, using a unique dipyrromethane cofactor)
Names used: PBGD; porphobilinogen deaminase

Chakrabarty, B.; Das, D.; Bung, N.; Roy, A.; Bulusu, G. Network analysis of hydroxymethylbilane synthase dynamics (2020), J. Mol. Graph. Model., 99, 107641 .
Organisms: Homo sapiens
Protein: HMBS (P08397)
Cofactors: dipyrromethane (the residues of the domains 1 and 2 interact with the cofactor in a coordinated way to facilitate the catalytic activity)
Crystal structure: network analysis identifies 13 structural clusters persistent across five molecular dynamics trajectories corresponding to the five steps of pyrrole polymerization, which are responsible for maintaining the tertiary structure and domain arrangements of the enzyme. Amino acid residues R26 and F77 regulate the active site loop movement across the stages
Application: medicine (network analysis of residues involved in acute intermittent porphyria. Residues R150, R26 and Q217 are critical for the catalytic activity as they facilitate the interaction between the structural clusters and the active site)

Bung, N.; Roy, A.; Priyakumar, U.D.; Bulusu, G. Computational modeling of the catalytic mechanism of hydroxymethylbilane synthase (2019), Phys. Chem. Chem. Phys., 21, 7932-7940 .
Organisms: Homo sapiens
Protein: HMBS (P08397)
Cofactors: dipyrromethane the addition of one molecule of porphobilinogen to the dipyrromethane cofactor is carried out in four steps: protonation of the substrate, porphobilinogen, deamination of porphobilinogen, electrophilic addition of the deaminated substrate to the terminal pyrrole ring of the enzyme-bound dipyrromethane cofactor and deprotonation of the carbon atom at the alpha-position of the second ring of dipyrromethane
Function: physiological function the addition of one molecule of porphobilinogen to the dipyrromethane cofactor is carried out in four steps: protonation of the substrate, porphobilinogen, deamination of porphobilinogen, electrophilic addition of the deaminated substrate to the terminal pyrrole ring of the enzyme-bound dipyrromethane cofactor and deprotonation of the carbon atom at the alpha-position of the second ring of dipyrromethane. Residue R26 is proposed to be the best suitable proton donor to the porphobilinogen moiety, which aids in the deamination of the substrate. During the electrophilic addition step, the intermediate formed is stabilized by the carboxylate side chain of the D99 residue. In the final deprotonation step, an extra proton from the second ring of dipyrromethane is transferred to R26 via the carboxylate side chain of D99, thus completing one cycle of the catalytic mechanism
Names used: porphobilinogen deaminase

Bung, N.; Roy, A.; Chen, B.; Das, D.; Pradhan, M.; Yasuda, M.; New, M.I.; Desnick, R.J.; Bulusu, G. Human hydroxymethylbilane synthase Molecular dynamics of the pyrrole chain elongation identifies step-specific residues that cause AIP (2018), Proc. Natl. Acad. Sci. USA, 115, E4071-E4080 .
Organisms: Homo sapiens
Protein: HMBS (P08397)
Variants: A31P 0.6% of wild-type activity; A31T 0.50% of wild-type activity; D99G 3.2% of wild-type activity; D99H 3.3% of wild-type activity; G218R 0.1% of wild-type activity; K98R 0.70% of wild-type activity; L170R 0.6% of wild-type activity; L170V 72.6% of wild-type activity; N169I 6.2% of wild-type activity; Q34K 0.2% of wild-type activity; Q34R 0.7% of wild-type activity; Q356E 95.7% of wild-type activity; R149L 0.1% of wild-type activity; R149Q 0.5% of wild-type activity; R150I 0.02% of wild-type activity; R150Q 0.8% of wild-type activity; R167Q 1.0% of wild-type activity; R167W 2.3% of wild-type activity; R173Q 0.4% of wild-type activity; R173W 0.7% of wild-type activity; R195C 3% of wild-type activity; R26C 0.3% of wild-type activity; R26H 0.3% of wild-type activity; S146C 69.9% of wild-type activity; S146G 81% of wild-type activity; S146I 2.3% of wild-type activity; S147P 0.2% of wild-type activity; S165C 69.9% of wild-type activity; S262C 46.3% of wild-type activity; S28C 1.2% of wild-type activity; S28N 0.8 % of wild-type activity; S96F 1.0 % of wild-type activity; T145I 0.4% of wild-type activity; T145N 0.8% of wild-type activity; T58I 0.70% of wild-type activity
Crystal structure: molecular dynamics simulations reveal that the HMBS active-site loop movement and cofactor turn create space for the elongating pyrrole chain. Twenty-seven residues around the active site and water molecules interact to stabilize the large, negatively charged, elongating polypyrrole. Residues R26 and R167 are the strongest candidates for proton transfer to deaminate the incoming porphobilinogen molecules. R167 is a gatekeeper and facilitator of hydroxymethylbilane egress through the space between the enzyme's domains and the active-site loop
Names used: HMBS